Caption: Schematic Representation of the Roles Played by ADS2 in and Biosynthesis in Arabidopsis Leaves.The glycerol backbones with the typical carbon length of FAs in the sn-1 and sn-2 positions are indicated to illustrate the main molecular species derived from each pathway. The head groups are always at the glycerol sn-3 position. The MGD1-DGD1 pathway represents the plastid pathway and contributes to the bulk of galactolipid synthesis at the inner envelope membranes of chloroplasts. These galactolipids are assumed to transport and integrate into the thylakoid. The alternative MGD2/3-DGD2 pathway (extraplastidic pathway) synthesizes galactolipid at the outer envelope membranes using precursor derived from the pathway, and these galactolipids are assumed to be transported out and integrated into extraplastidic membrane through unresolved mechanisms. -derived was assumed to integrate into multiple subcellular membranes. Reactions that are blocked in ads2 mutants are indicated. The arrow illustrates how the ads2 mutation affects carbon flux into different pathways of lipid biosynthesis. The upward-pointing arrow represents higher lipid content, and the downward-pointing arrow represents lower lipid content in ads2 mutant plants compared with the wild type. Dashed arrows represent reactions that have not been experimentally confirmed yet. DAG, diacylglycerol; CDP, cytidine-5′-diphosphate.
Paper: ACYL-LIPID DESATURASE2 Is Required for Chilling and Freezing Tolerance in Arabidopsis. Mingjie Chen, et al. Plant Cell. 2013 Apr;25(4):1430-1444. PMC3663278, F10
Pathway figure: ACYL-LIPID DESATURASE2 Is Required for Chilling and Freezing Tolerance in Arabidopsis
